Organism: Homo sapiens

Ligands in cell-cell communication lists:
BMP8B (Bone morphogenetic protein 8B): listed by Qiao 2014
OGN (Mimecan): listed by Qiao 2014

Receptor: ABL1
Protein name: Tyrosine-protein kinase ABL1